Relations of Homo sapiens TMSB4X in Comparative Toxicogenomics Database, through Pathway Commons
This database curates links between chemicals and genes. Its gene-to-gene pairs are inferred by rule, often only because both genes are linked to the same chemical, so the cited papers may not show a direct effect.

TMSB4X changes the state of CASP9 [PMID 16364925]; PTK2 [PMID 16364925].
TMSB4X has its expression controlled by NAT10 [PMID 35877022].
TMSB4X is affected by 17beta-hydroxy-5alpha-androstan-3-one [PMID 17916567]; 5-aza-2'-deoxycytidine [PMID 17630775]; 5-fluorouracil [PMID 15152939]; Bisphenol B [PMID 34186270]; Delta(9)-tetrahydrocannabinol [PMID 32103029]; SC560 [PMID 15292456]; acetylsalicylic acid [PMID 15928584]; all-trans-4-oxoretinoic acid [PMID 15982314]; all-trans-retinoic acid [PMID 15982314, 16012519, 17218384, 23830798, 28053092, 33167477]; alpha phellandrene [PMID 25075043]; aristolochic acid A [PMID 33212167]; atrazine [PMID 18585445]; benzo[a]pyrene [PMID 27901495]; beryllium sulfate [PMID 16314022]; bicalutamide [PMID 17916567]; bisphenol A [PMID 25047013, 30816183, 32145629, 32156529, 33221593, 37567409]; bisphenol F [PMID 34186270]; cadmium atom [PMID 24376830]; cadmium dichloride [PMID 12760830]; carcinogenic agent [PMID 22269147]; chloropicrin [PMID 26352163]; cobalt dichloride [PMID 19376846]; copper(II) oxide [PMID 22077320]; dexamethasone [PMID 25047013]; dicrotophos [PMID 28302478].
TMSB4X is affected by diuron [PMID 35967413]; doxorubicin [PMID 29803840]; indometacin [PMID 15292456]; iron dichloride [PMID 35984750]; ivermectin [PMID 32959892]; mutagen [PMID 22269147]; ribonucleotide; sodium arsenite [PMID 12760830]; sulindac sulfide [PMID 15292456]; sunitinib [PMID 31533062]; tunicamycin [PMID 29453283]; valproic acid [PMID 29154799]; zoledronic acid [PMID 28871336].